URB602
Gallus gallus, Comparative Toxicogenomics Database, MeSH C501835

Effects on cell and tissue processes:
- URB602 results in decreased cell population proliferation, in Embryo, Nonmammalian, Retina, Cells, Cultured (PMID 30838518)
